Text mining of the figure suggests these Homo sapiens genes: IL13, TNF, G6PD

Caption: Microglia in the M1 Pro-Inflammatory State. M1 Microglia release pro-inflammatory cytokines such as TNF-α and IL-1β that propagate the pro-inflammatory response of itself and other microglia or inflammatory cells (A). They typically conform to an amoeboid morphology to allow for rapid chemotaxis and phagocytosis of cellular debris (B). In utilization of glucose, M1 microglia convert glucose to ATP using anaerobic metabolism (C), but can also shunt it (D). Shunts such as the pentose phosphate pathway can increase production of NADPH (E) and thus reactive oxygen and nitrogen species (RONS). Created with BioRender.com.
Paper: MICROGLIA AS THERAPEUTIC TARGETS AFTER NEUROLOGICAL INJURY: Strategy for Cell Therapy. Michael C. Scott, et al. Expert Opin Ther Targets. ;25(5):365-380. PMC8759629, F1
Pathway figure: MICROGLIA AS THERAPEUTIC TARGETS AFTER NEUROLOGICAL INJURY: Strategy for Cell Therapy
